SorM, O-methyltransferase (MITE MITE0000318; uniprot Q9ADL4, genpept AAK19894.1)

Organism: Sorangium cellulosum
Cluster: soraphen A (MIBiG BGC0000147)
Responsible for the post-PKS methylation of the hydroxyl at C11, from soraphen C to soraphen A 

Reaction 1: methylation. Responsible for the post-PKS O-methylation of the hydroxyl at C11, from soraphen C to soraphen A 
  CO[C@H]1CCCC[C@@H](c2ccccc2)OC(=O)[C@@H](C)[C@@]2(O)O[C@H]([C@@H](C)[C@H](O)[C@H]2OC)[C@@H](C)/C=C/[C@H]1O => CO[C@H]1CCCC[C@@H](c2ccccc2)OC(=O)[C@@H](C)[C@@]2(O)O[C@H]([C@@H](C)[C@H](O)[C@H]2OC)[C@@H](C)C=C[C@H]1OC (Responsible for the post-PKS O-methylation of the hydroxyl at C11, from soraphen C to soraphen A (Fig. 4A)) [intermediate]
  reaction SMARTS: [#6:1]/[#6@:2]1-[#6:36]=[#6:35]-[#6@@:33](/[#8:34])-[#6@@:30](/[#8:31]-[#6:32])-[#6:29]-[#6:28]-[#6:27]-[#6:26]-[#6@@:19](/[#6:20]2:[#6:25]:[#6:24]:[#6:23]:[#6:22]:[#6:21]:2)-[#8:18]-[#6:16](=[#8:17])-[#6@@:14](\[#6:15])-[#6@:5]2(\[#8:13])-[#6@:6](/[#8:11]-[#6:12])-[#6@@:7](\[#8:10])-[#6@:8](/[#6:9])-[#6@:3]-1/[#8:4]-2>>[#6:1]/[#6@:2]1-[#6:36]=[#6:35]-[#6@@:33](/[#8:34]-[#6])-[#6@@:30](/[#8:31]-[#6:32])-[#6:29]-[#6:28]-[#6:27]-[#6:26]-[#6@@:19](/[#6:20]2:[#6:25]:[#6:24]:[#6:23]:[#6:22]:[#6:21]:2)-[#8:18]-[#6:16](=[#8:17])-[#6@@:14](\[#6:15])-[#6@:5]2(\[#8:13])-[#6@:6](/[#8:11]-[#6:12])-[#6@@:7](\[#8:10])-[#6@:8](/[#6:9])-[#6@:3]-1/[#8:4]-2
  evidence: Inference from genomic data and chemical structure; doi:10.1016/S0378-1119(02)00396-7

References: doi:10.1016/S0378-1119(02)00396-7